EC 2.7.1.165: glycerate 2-kinase

Reaction catalysed:
- (R)-glycerate + ATP = (2R)-2-phosphoglycerate + ADP + H(+)
Other names: D-glycerate-2-kinase
Comments:
- A key enzyme in the nonphosphorylative Entner-Doudoroff pathway in archaea.
- In Hyphomicrobium methylovorum GM2 the enzyme is involved in formaldehyde assaimilation I (serine pathway).
- In Escherichia coli the enzyme is involved in D-glucarate/D-galactarate degradation.
Class: Transferases (EC 2.-.-.-) > Transferring phosphorus-containing groups (EC 2.7.-.-) > Phosphotransferases with an alcohol group as acceptor (EC 2.7.1.-)
Rhea reactions: (R)-glycerate + ATP = (2R)-2-phosphoglycerate + ADP + H(+) (RHEA:27377)
Cofactors recorded on its proteins: Mg(2+) (4), Ni(2+) (3), Mn(2+) (3), Co(2+) (3), Ca(2+) (1), Zn(2+) (1), Sr(2+) (1)

Swiss-Prot proteins (5 in 5 organisms):
- Escherichia coli (strain K12): garK (P23524)
- Picrophilus torridus (strain ATCC 700027 / DSM 9790 / JCM 10055 / NBRC 100828 / KAW 2/3): gck (Q6KZ25)
- Pyrococcus horikoshii (strain ATCC 700860 / DSM 12428 / JCM 9974 / NBRC 100139 / OT-3): gck (O58231)
- Sulfurisphaera tokodaii (strain DSM 16993 / JCM 10545 / NBRC 100140 / 7) (Sulfolobus tokodaii): gck (Q96YZ3)
- Thermotoga maritima (strain ATCC 43589 / DSM 3109 / JCM 10099 / NBRC 100826 / MSB8): TM_1585 (Q9X1S1)
